Talastine H1-Antihistamine Action (SMP0057586, PW058511)

Organism: Homo sapiens
Category: Metabolite Pathway / Drug Action

Summary:
Talastine is a first-generation alkylamine H1-antihistamine. H1-antihistamines interfere with the agonist action of histamine at the H1 receptor and are administered to attenuate inflammatory process in order to treat conditions such as allergic rhinitis, allergic conjunctivitis, and urticaria. Reducing the activity of the NF-κB immune response transcription factor through the phospholipase C and the phosphatidylinositol (PIP2) signalling pathways also decreases antigen presentation and the expression of pro-inflammatory cytokines, cell adhesion molecules, and chemotactic factors. Furthermore, lowering calcium ion concentration leads to increased mast cell stability which reduces further histamine release. First-generation antihistamines readily cross the blood-brain barrier and cause sedation and other adverse central nervous system (CNS) effects (e.g. nervousness and insomnia). Second-generation antihistamines are more selective for H1-receptors of the peripheral nervous system (PNS) and do not cross the blood-brain barrier. Consequently, these newer drugs elicit fewer adverse drug reactions.

Proteins:
Gβ (GNB1, P62873); Protein kinase C beta type (PRKCB, P05771); Inositol 1,4,5-trisphosphate receptor type 1 (ITPR1, Q14643); Guanine nucleotide-binding protein G(q) subunit alpha (GNAQ, P50148); 1-phosphatidylinositol 4,5-bisphosphate phosphodiesterase beta-1 (PLCB1, Q9NQ66); Gγ (GNG2, P59768); Nuclear factor NF-kappa-B p105 subunit (NFKB1, P19838); Histamine H1 receptor (HRH1, P35367)

Metabolites:
1,2-diacyl-sn-glycerol; Calcium; Guanosine diphosphate; Guanosine triphosphate; Histamine; Inositol 1,4,5-trisphosphate; Talastine; Water; phosphatidylinositol 4,5-bisphosphate

Reactions and transport:
1. Transport: Calcium [Endoplasmic Reticulum] => Calcium [Cytoplasm]; transporter: Inositol 1,4,5-trisphosphate receptor type 1 (ITPR1)
2. Histamine H1 receptor (Homo sapiens)_Gαq (Homo sapiens)_Guanosine diphosphate_Gβγ (Homo sapiens) (HRH1, GNAQ, GNB1, GNG2) => Histamine_Histamine H1 receptor (Homo sapiens) (HRH1) + Guanosine triphosphate_Gαq (Homo sapiens) (GNAQ) + Gβγ (GNB1, GNG2); in Cell Membrane
3. Water + phosphatidylinositol 4,5-bisphosphate => 1,2-diacyl-sn-glycerol + Inositol 1,4,5-trisphosphate; catalysed by 1-phosphatidylinositol 4,5-bisphosphate phosphodiesterase beta-1 (PLCB1); in Cell Membrane

Regulation:
[Guanosine triphosphate:Gαq] activates (+) Phospholipase C, beta 1
Histamine activates (+) [Histamine H1 receptor:Gαq:Guanosine diphosphate:Gβγ]
1,2-Diacyl-sn-glycerol activates (+) protein kinase C beta
Inositol 1,4,5-trisphosphate activates (+) Inositol 1,4,5-trisphosphate receptor type 1 (ITPR1)
protein kinase C beta activates (+) Nuclear factor NF-kappa-B p105 subunit (NFKB1)
Calcium activates (+) protein kinase C beta
Talastine inhibits (-) [Histamine:Histamine H1 receptor]

Linked pathways:
Mast Cells Release Histamine via Histamine

References:
PMID 22035879, PMID 7913608, PMID 2174351, PMID 1973126, PMID 11118617, PMID 10760467, PMID 9628581, PMID 27108799, PMID 3095147, PMID 16710414, PMID 10833460, PMID 17974005